# Filanesib
KEGG drug group DG03097

[Members]
* D11754  Filanesib (USAN/INN)
* D11755  Filanesib hydrochloride (USAN)
